MNXR191547: reaction in the MetaNetX namespace

Reaction: 2 (+)-geodin + 2 H2O = 2 H(+) + O2 + 2 dihydrogeodin
Mass and charge balanced.
Compounds:
- (+)-geodin (MNXM1112495; chebi:150868), C17H11Cl2O7, charge -1, SMILES COC(=O)C1=CC(=O)C=C(OC)[C@]12OC1=C(Cl)C(C)=C(Cl)C([O-])=C1C2=O
- H2O (WATER; mnx:WATER), H2O, charge 0, SMILES [H]O[H]
- H(+) (MNXM1; mnx:PROTON), H, charge 1, SMILES [H+]
- O2 (MNXM735438; chebi:15379), O2, charge 0, SMILES O=O
- dihydrogeodin (MNXM97507; chebi:150012), C17H12Cl2O7, charge -2, SMILES COC(=O)C1=CC(O)=CC(OC)=C1C(=O)C1=C([O-])C(Cl)=C(C)C(Cl)=C1[O-]
EC numbers: 1.10.3

The same reaction in each source database:
- MetaCyc RXN-13553: 2 dihydrogeodin + dioxygen => 2 (+)-geodin + 2 H2O
- Rhea 64316: 2 dihydrogeodin + O2 + 2 H(+) = 2 (+)-geodin + 2 H2O
